MNXR95874: Acyl-phosphate:glycerol-3-phosphate acyltransferase (C18:0)

Reaction: Octadecanoyl-phosphate (n-C18:0) + sn-glycerol 3-phosphate = 1-octadecanoyl-sn-glycero-3-phosphate + phosphate
Not balanced or not checked.
Compounds:
- Octadecanoyl-phosphate (n-C18:0) (MNXM147528; biggM:ocdcap)
- sn-glycerol 3-phosphate (MNXM66; chebi:57597), C3H7O6P, charge -2, SMILES O=P([O-])([O-])OC[C@H](O)CO
- 1-octadecanoyl-sn-glycero-3-phosphate (MNXM734212; chebi:74565), C21H41O7P, charge -2, SMILES CCCCCCCCCCCCCCCCCC(=O)OC[C@@H](O)COP(=O)([O-])[O-]
- phosphate (MNXM9; chebi:43474), HO4P, charge -2, SMILES [H]OP(=O)([O-])[O-]

The same reaction in each source database:
- BiGG APG3PAT180 (Acyl-phosphate:glycerol-3-phosphate acyltransferase (C18:0)): 1-octadecanoyl-sn-glycerol 3-phosphate + H+ + Phosphate = Glycerol 3-phosphate + Octadecanoyl-phosphate (n-C18:0)
